MNXR153151: CDP-Diacylglycerol pyrophostatase (n-C16:0)

Reaction: CMP + 1,2-dihexadecanoyl-sn-glycerol 3-phosphate = CDP-1,2-dihexadecanoylglycerol + H2O
Not balanced or not checked.
Compounds:
- CMP (MNXM1103302; chebi:60377), C9H12N3O8P, charge -2, SMILES NC1=NC(=O)N([C@@H]2O[C@H](COP(=O)([O-])[O-])[C@@H](O)[C@H]2O)C=C1
- 1,2-dihexadecanoyl-sn-glycerol 3-phosphate (MNXM731669; seedM:cpd15524)
- CDP-1,2-dihexadecanoylglycerol (MNXM734067; seedM:cpd15419)
- H2O (WATER; mnx:WATER), H2O, charge 0, SMILES [H]O[H]
EC numbers: 3.6.1.26 (CDP-diacylglycerol diphosphatase)

The same reaction in each source database:
- ModelSEED rxn08202 (CDP-Diacylglycerol pyrophostatase (n-C16:0); CDAPPA160): H2O + CDP-1,2-dihexadecanoylglycerol = CMP + H+ + 1,2-dihexadecanoyl-sn-glycerol 3-phosphate
